Pathway figure: Wnt pathway including targets and drugs that could be employed to inhibit it
Paper: Therapeutic Targeting of Signaling Pathways Related to Cancer Stemness. Asunción Espinosa-Sánchez, et al. Front Oncol. 2020;10:1533. PMC7479251, F2

Caption: Wnt pathway including targets and drugs that could be employed to inhibit it. (Left) canonical Wnt signaling. (Right) non-canonical Wnt signaling.
